# lactotransferrin
KEGG ortholog K17283
Symbol: LTF
EC: 3.4.21.-

Pathways:
Phagosome (map04145)
map04900 (map04900)

Functional classification:
KEGG Orthology (KO) > Brite Hierarchies > Protein families: signaling and cellular processes > Exosome
Exosome > Exosomal proteins > Exosomal proteins of breast milk

Genes in model organisms:
Homo sapiens (human): LTF
Mus musculus (house mouse): Ltf
Rattus norvegicus (rat): Ltf

References:
Hendrixson DR et al. Human milk lactoferrin is a serine protease that cleaves Haemophilus surface proteins at arginine-rich sites. Mol Microbiol 47:607-17 (2003) doi:10.1046/j.1365-2958.2003.03327.x
